GSS (glutathione synthetase)
Signalling relations curated in SPIKE. Organism: Homo sapiens.

Interacts with: IRF3 (IP) [PMID 18309294]; GAPDH (IP) [PMID 18309294]